Organism: Mus musculus
Source: miRTarBase
Content: experimentally tested microRNA to target interactions; genes are those of the organism named

Repressed targets with strong evidence (1):
- Jak1 (Janus kinase 1): Luciferase reporter assay, Western blotting, qRT-PCR (site GGGGCAAGCUGCCGACAGUGGCG); PMID 38012616

microRNA: mmu-miR-210-5p
